Ortholog: inter-alpha-trypsin inhibitor heavy chain H6
KEGG ortholog K24516
Symbol: ITIH6

Functional classification:
- KEGG Orthology (KO) > Brite Hierarchies > Protein families: signaling and cellular processes > Domain-containing proteins not elsewhere classified
- Domain-containing proteins not elsewhere classified > Von Willebrand domain-containing proteins > VWA domain-containing proteins

Genes in model organisms:
- Homo sapiens (human): ITIH6
- Mus musculus (house mouse): Itih6
- Danio rerio (zebrafish): itih6

References:
- Clark HF et al. The secreted protein discovery initiative (SPDI), a large-scale effort to identify novel human secreted and transmembrane proteins: a bioinformatics assessment. Genome Res 13:2265-70 (2003) doi:10.1101/gr.1293003
